Neuraminidase (gene NA, UniProt Q9WAA1, HMDBP14253)

Organism: Influenza A virus (A/Chicken/Hong Kong/220/97 (H5N1))
EC: 3.2.1.18
Specific function: Catalyzes the removal of terminal sialic acid residues from viral and cellular glycoconjugates. Cleaves off the terminal sialic acids on the glycosylated HA during virus budding to facilitate virus release. Additionally helps virus spread through the circulation by further removing sialic acids from the cell surface. These cleavages prevent self-aggregation and ensure the efficient spread of the progeny virus from cell to cell. Otherwise, infection would be limited to one round of replication. Described as a receptor-destroying enzyme because it cleaves a terminal sialic acid from the cellular receptors. May facilitate viral invasion of the upper airways by cleaving the sialic acid moieties on the mucin of the airway epithelial cells. Likely to plays a role in the budding process through its association with lipid rafts during intracellular transport. May additionally display a raft-association independent effect on budding. Plays a role in the determination of host range restriction on replication and virulence. Sialidase activity in late endosome/lysosome traffic seems to enhance virus replication.
Domains: Neur (PF00064)

Gene Ontology
Biological process: carbohydrate metabolic process; viral budding from plasma membrane
Cellular component: integral to membrane; host cell plasma membrane; virion membrane
Molecular function: metal ion binding; exo-alpha-(2->3)-sialidase activity; exo-alpha-(2->6)-sialidase activity; exo-alpha-(2->8)-sialidase activity

References
PMID 9658115, PMID 16192481, PMID 15567494, PMID 15744059, PMID 10074191